Gpr161 (MGI:MGI:2685054)
Organism: Mus musculus
Type: Gene Ontology causal activity model

Annotated activities:
- Gpr161 has protein binding [physical interaction: PMID 28154160]
Other statements:
- Gpr161 (located in cilium (part of glial cell)) [direct assay: PMID 28154160]
- Gpr161 (located in cilium (part of hippocampal neuron)) [direct assay: PMID 28154160]